# PlexinA1-PlexinB1 complex
Organism: Mus musculus
Source: CORUM 5.0

Subunits:
- Plxna1
- Plxnb1